Relations of Homo sapiens LINC01134 in Comparative Toxicogenomics Database, through Pathway Commons

LINC01134 is affected by N,N-diethyl-m-toluamide [PMID 28991164]; aflatoxin B1 [PMID 27153756, 30157460]; aldehyde [PMID 25014914]; benzo[e]pyrene [PMID 30157460]; fipronil [PMID 28991164]; methapyrilene [PMID 30157460]; tris(2-butoxyethyl) phosphate [PMID 29024780]; valproic acid [PMID 29154799].